Candidate Homo sapiens genes, from OCR of the figure and alias matching: KEAP1, CUL3, MAF, NIT2

Caption: Transcriptional regulation of antioxidant defenses by autophagy and the ubiquitin/proteasome system. Keap1 is a key regulator of the Nrf2-signaling pathway. (1) Under basal conditions (white background), the Nrf2 switch is in the off position, as Keap1 (reduced) functions as an E3 ubiquitin ligase, constantly targeting Nrf2 for ubiquitination and degradation. As a consequence, the constitutive levels of Nrf2 are very low. (2) Under stressed conditions (pink background), the Nrf2 switch is turned on when Keap1 is oxidized and restrains Nrf2 ubiquitination, enabling its translocation to the nucleus. (3) In the nucleus, Nrf2 forms a complex with the transcription factor Maf and activates the transcription of downstream target genes via promoters containing AREs (canonical regulation). (4) p62-dependent autophagic degradation of Keap1 has also been shown to activate Nrf2 and protect against oxidative stress. Thus, (5) under normal conditions, basal autophagy continuously degrades p62. However, (6) under oxidative stress conditions that produce autophagy deficiency, p62 accumulates in the cytoplasm and interacts with Keap1, disrupting the degradation of Nrf2 and enabling, in consequence, the transcription of Nrf2-targeted genes. (7) Transcriptional up-regulation of p62 by Nrf2, subsequently, creates a positive feedback loop. To see this illustration in color, the reader is referred to the web version of this article at www.liebertpub.com/ars
Paper: Oxidative Stress, Redox Signaling, and Autophagy: Cell Death Versus Survival. Juliana Navarro-Yepes, et al. Antioxid Redox Signal. 2014 Jul 1;21(1):66-85. PMC4048575, FIG. 5.
Pathway figure: Oxidative Stress, Redox Signaling, and Autophagy: Cell Death Versus Survival
